YNCE0010W (SGD:S000006710)
GO-CAM causal activity model. Organism: Saccharomyces cerevisiae S288C.

Annotated activities:
- YNCE0010W acts in translational elongation [curator inference: PMID 9023104]
- YNCE0010W has triplet codon-amino acid adaptor activity [match to sequence model: PMID 9023104]
Other statements:
- YNCE0010W (located in cytosol) [curator inference: PMID 9023104]